Relations of Homo sapiens YPEL3 in Comparative Toxicogenomics Database, through Pathway Commons
Gene-to-gene relations here were derived automatically, often by joining two papers through a shared chemical. They need not mean that one gene acts on the other.

YPEL3 has its expression controlled by INS [PMID 28628672]; PIK3CA [PMID 20453058].
YPEL3 is affected by 17beta-estradiol [PMID 23019147, 31614463]; 3-isobutyl-1-methyl-7H-xanthine [PMID 28628672]; N(alpha)-methyl-L-tryptophan [PMID 31054353]; Resveratrol [PMID 23557933]; S-(1,2-dichlorovinyl)-L-cysteine [PMID 35811015]; aflatoxin B1 [PMID 21632981, 22100608, 30157460]; benzo[a]pyrene [PMID 14625279, 21632981, 22228805, 27901495]; bisphenol A [PMID 28628672, 32387340]; bisphenol F [PMID 28628672]; cisplatin [PMID 19561079, 27392435]; clothianidin [PMID 29044138]; curcumin [PMID 17198877]; cyclosporin A [PMID 20106945, 25562108]; dexamethasone [PMID 28628672]; indometacin [PMID 28628672]; lead(0) [PMID 28903495]; lipopolysaccharide [PMID 35811015]; nickel atom [PMID 24768652]; ozone [PMID 35430440]; paracetamol [PMID 22230336, 29067470, 33387578]; perfluorononanoic acid [PMID 32588087]; quinolin-8-ol [PMID 21632981]; silicon dioxide [PMID 25895662]; sulforaphane [PMID 31838189]; sunitinib [PMID 31533062].
YPEL3 is affected by temozolomide [PMID 31758290]; urethane [PMID 28818685]; valproic acid [PMID 17292431, 25979313].